Latrepirdine H1-Antihistamine Action (SMP0062623, PW063578)

Organism: Homo sapiens
Category: Metabolite Pathway / Drug Action

Description:
Latrepirdine is a tricyclic H1-antihistamine. H1-antihistamines interfere with the agonist action of histamine at the H1 receptor and are administered to attenuate inflammatory process in order to treat conditions such as allergic rhinitis, allergic conjunctivitis, and urticaria. Reducing the activity of the NF-κB immune response transcription factor through the phospholipase C and the phosphatidylinositol (PIP2) signalling pathways also decreases antigen presentation and the expression of pro-inflammatory cytokines, cell adhesion molecules, and chemotactic factors. Furthermore, lowering calcium ion concentration leads to increased mast cell stability which reduces further histamine release. First-generation antihistamines readily cross the blood-brain barrier and cause sedation and other adverse central nervous system (CNS) effects (e.g. nervousness and insomnia). Second-generation antihistamines are more selective for H1-receptors of the peripheral nervous system (PNS) and do not cross the blood-brain barrier. Consequently, these newer drugs elicit fewer adverse drug reactions.

Proteins:
Gβ (GNB1, P62873); Protein kinase C beta type (PRKCB, P05771); Inositol 1,4,5-trisphosphate receptor type 1 (ITPR1, Q14643); Guanine nucleotide-binding protein G(q) subunit alpha (GNAQ, P50148); 1-phosphatidylinositol 4,5-bisphosphate phosphodiesterase beta-1 (PLCB1, Q9NQ66); Gγ (GNG2, P59768); Nuclear factor NF-kappa-B p105 subunit (NFKB1, P19838); Histamine H1 receptor (HRH1, P35367)

Metabolites:
1,2-diacyl-sn-glycerol; Calcium; Guanosine diphosphate; Guanosine triphosphate; Histamine; Inositol 1,4,5-trisphosphate; Latrepirdine; Water; phosphatidylinositol 4,5-bisphosphate

Steps:
1. Transport: Calcium [Endoplasmic Reticulum] => Calcium [Cytoplasm]; transporter: Inositol 1,4,5-trisphosphate receptor type 1 (ITPR1)
2. Histamine H1 receptor (Homo sapiens)_Gαq (Homo sapiens)_Guanosine diphosphate_Gβγ (Homo sapiens) (HRH1, GNAQ, GNB1, GNG2) => Histamine_Histamine H1 receptor (Homo sapiens) (HRH1) + Guanosine triphosphate_Gαq (Homo sapiens) (GNAQ) + Gβγ (GNB1, GNG2); in Cell Membrane
3. Water + phosphatidylinositol 4,5-bisphosphate => 1,2-diacyl-sn-glycerol + Inositol 1,4,5-trisphosphate; enzyme: 1-phosphatidylinositol 4,5-bisphosphate phosphodiesterase beta-1 (PLCB1); in Cell Membrane

Regulation:
[Guanosine triphosphate:Gαq] activates (+) Phospholipase C, beta 1
Histamine activates (+) [Histamine H1 receptor:Gαq:Guanosine diphosphate:Gβγ]
1,2-Diacyl-sn-glycerol activates (+) protein kinase C beta
Inositol 1,4,5-trisphosphate activates (+) Inositol 1,4,5-trisphosphate receptor type 1 (ITPR1)
protein kinase C beta activates (+) Nuclear factor NF-kappa-B p105 subunit (NFKB1)
Calcium activates (+) protein kinase C beta
Latrepirdine inhibits (-) [Histamine:Histamine H1 receptor]

Linked pathways:
Mast Cells Release Histamine via Histamine

References:
PMID 22035879, PMID 7913608, PMID 2174351, PMID 24301650, PMID 11118617, PMID 10760467, PMID 9628581, PMID 27108799, PMID 3095147, PMID 16710414, PMID 10833460, PMID 17974005